A lipid-related gene of Macaca mulatta (LIPID MAPS Proteome Database).

This is ECI2, enoyl-CoA delta isomerase 2 (Macaca mulatta).